Pathway: protein lipoylation via endogenous pathway
Organism: Ralstonia nicotianae (strain ATCC BAA-1114 / GMI1000) (Ralstonia solanacearum)

Class: Protein modification

Sub-pathway: protein N(6)-(lipoyl)lysine from octanoyl-[acyl-carrier-protein]
Step 1 of 2: Octanoyltransferase, gene lipB (RSc0323), UniProt Q8Y2L2, EC 2.3.1.181
  octanoyl-[ACP] + L-lysyl-[protein] = N(6)-octanoyl-L-lysyl-[protein] + holo-[ACP] + H(+) [RHEA:17665]
  Location: Cytoplasm
  Evidence for the pathway: by sequence model
Step 2 of 2: Lipoyl synthase, gene lipA (RSc0322), UniProt Q8Y2L3, EC 2.8.1.8
  [[Fe-S] cluster scaffold protein carrying a second [4Fe-4S](2+) cluster] + N(6)-octanoyl-L-lysyl-[protein] + 2 oxidized [2Fe-2S]-[ferredoxin] + 2 S-adenosyl-L-methionine + 4 H(+) = [[Fe-S] cluster scaffold protein] + N(6)-[(R)-dihydrolipoyl]-L-lysyl-[protein] + 4 Fe(3+) + 2 hydrogen sulfide + 2 5'-deoxyadenosine + 2 L-methionine + 2 reduced [2Fe-2S]-[ferredoxin] [RHEA:16585]
  Cofactors: [4Fe-4S] cluster
  Location: Cytoplasm
  Evidence for the pathway: by sequence model
